Pathway: L-fucose degradation
Organism: Burkholderia multivorans (strain ATCC 17616 / 249)

Class: Carbohydrate degradation

Member: L-fucono-1,5-lactonase, gene BMULJ_04915, UniProt A0A0H3KNC4, EC 3.1.1.120
  L-fucono-1,5-lactone + H2O => L-fuconate + H(+) [RHEA:75219] PMID:23214453
  L-fucono-1,4-lactone + H2O = L-fuconate + H(+) [RHEA:75223] PMID:23214453
  D-arabinono-1,4-lactone + H2O = D-arabinonate + H(+) [RHEA:23108] PMID:23214453
  L-xylono-1,4-lactone + H2O = L-xylonate + H(+) [RHEA:75227] PMID:23214453
  L-galactono-1,4-lactone + H2O = L-galactonate + H(+) [RHEA:75231] PMID:23214453
  Function: L-fucono-1,5-lactonase involved in an L-fucose degradation pathway (PubMed:23214453). Catalyzes the hydrolysis of L-fucono-1,5-lactone to L-fuconate (PubMed:23214453). L-fucono-1,5-lactone is the best substrate, but the enzyme can also hydrolyze L-fucono-1,4-lactone, L-galactono-1,4-lactone D-arabinono-1,4-lactone and L-xylono-1,4-lactone (PubMed:23214453).
  Evidence for the pathway: experimental (PMID:23214453)
Member: L-fucose dehydrogenase, gene BMULJ_04919, UniProt A0A0H3KNE7, EC 1.1.1.435
  beta-L-fucose + NADP(+) => L-fucono-1,5-lactone + NADPH + H(+) [RHEA:75215] PMID:23214453
  D-arabinose + NADP(+) = D-arabinono-1,5-lactone + NADPH + H(+) [RHEA:75267] PMID:23214453
  Function: L-fucose dehydrogenase involved in an L-fucose degradation pathway (Ref.1). Catalyzes the oxidation of L-fucose to L-fucono-1,5-lactone (Ref.1). Can also act on D-arabinose, with lower catalytic efficiency, and has weak activity with L-galactose and 4-deoxy-L-fucose (PubMed:23214453). Shows a preference for NADP(+) over NAD(+) (Ref.1).
  Evidence for the pathway: experimental (PMID:23214453)
